Network: Processing of profilaggrin to filaggrin and binding to keratin filaments
KEGG network element N01930, Homo sapiens
Type: Reference

[Definition]
Profilaggrin -- PP2A+FURIN,PCSK6+ASPRV1+PRSS8,ST14 -> FLG == (KRT1,KRT2+KRT10)

[Steps]
1) Profilaggrin (FLG, FLG2) is converted or moved to FLG (FLG, FLG2) by PP2A+FURIN,PCSK6+ASPRV1+PRSS8,ST14 (PPP2CA, PPP2CB+FURIN, PCSK6+ASPRV1+PRSS8, ST14).
2) FLG forms a complex with (KRT1,KRT2+KRT10).

[Genes]
  FLG; filaggrin (GeneID 2312)
  FLG2; filaggrin 2 (GeneID 388698)
  PPP2CA; protein phosphatase 2 catalytic subunit alpha (GeneID 5515)
  PPP2CB; protein phosphatase 2 catalytic subunit beta (GeneID 5516)
  FURIN; furin, paired basic amino acid cleaving enzyme (GeneID 5045)
  PCSK6; proprotein convertase subtilisin/kexin type 6 (GeneID 5046)
  ASPRV1; aspartic peptidase retroviral like 1 (GeneID 151516)
  PRSS8; serine protease 8 (GeneID 5652)
  ST14; ST14 transmembrane serine protease matriptase (GeneID 6768)
  KRT1; keratin 1 (GeneID 3848)
  KRT2; keratin 2 (GeneID 3849)
  KRT10; keratin 10 (GeneID 3858)

[Network maps]
  Cornified envelope formation (nt06545)

[Pathways]
  Cornified envelope formation (hsa04382)

[Diseases]
  Autosomal recessive congenital ichthyosis (H00734)
  Ichthyosis vulgaris (H00735)
  Autosomal dominant lamellar ichthyosis (H02449)
  Bullous congenital ichthyosiform erythroderma (H00691)
  Ichthyosis hystrix (H00707)

[References]
  Hoober JK and Eggink LL. The Discovery and Function of Filaggrin. Int J Mol Sci 23:ijms23031455 (2022) doi:10.3390/ijms23031455
  Egawa G and Kabashima K. Barrier dysfunction in the skin allergy. Allergol Int 67:3-11 (2018) doi:10.1016/j.alit.2017.10.002
  Sandilands A et al. Filaggrin in the frontline: role in skin barrier function and disease. J Cell Sci 122:1285-94 (2009) doi:10.1242/jcs.033969
